iUMN146_1321: Pyruvate Metabolism
Organism: Escherichia coli UM146
11 reactions and 27 genes.

reaction | equation | compartment | EC | gene rule | PMID
ACKr: Acetate kinase | Acetate + ATP <=> Acetyl phosphate + ADP | cytosol | 2.7.2.15, 2.7.2.1 | UM146_00755 or UM146_05330 or purT [UM146_07910] | -
PTAr: Phosphotransacetylase | Acetyl-CoA + Phosphate <=> Acetyl phosphate + CoA | cytosol | 2.3.1.8 | UM146_05325 or eutD [UM146_04385] | -
ACS: Acetyl-CoA synthetase | Acetate + ATP + CoA => Acetyl-CoA + AMP + Diphosphate | cytosol | 6.2.1.1 | UM146_20540 | -
ACALD: Acetaldehyde dehydrogenase (acetylating) | Acetaldehyde + CoA + NAD+ <=> Acetyl-CoA + H+ + NADH | cytosol | 1.2.1.10 | UM146_10870 | -
POR5: Pyruvate synthase | CoA + 2 Flavodoxin semi oxidized + Pyruvate <=> Acetyl-CoA + CO2 + 2 Flavodoxin reduced + H+ | cytosol | - | (UM146_14135 and UM146_10030) or (UM146_02045 and UM146_10030) | -
ALCD2x: Alcohol dehydrogenase (ethanol) | Ethanol + NAD+ <=> Acetaldehyde + H+ + NADH | cytosol | 1.1.1.71, 1.1.1.1 | UM146_09640 or UM146_10870 or UM146_15565 | -
LDH_D: D-lactate dehydrogenase | D-Lactate + NAD+ <=> H+ + NADH + Pyruvate | cytosol | 1.1.1.28 | UM146_06120 or UM146_10010 | -
PFL: Pyruvate formate lyase | CoA + Pyruvate => Acetyl-CoA + Formate | cytosol | 2.3.1.54 | (pflA [UM146_13040] and UM146_00760) or (pflD [UM146_20010] and UM146_20015) or ((pflA [UM146_13040] and UM146_00760) and UM146_03820) | -
FHL: Formate-hydrogen lyase | Formate + H+ => CO2 + Hydrogen | cytosol | - | UM146_20615 and (UM146_02985 and UM146_02980 and UM146_02975 and UM146_02970 and UM146_02965 and UM146_02960) | - Closed in the default model.
PFOR: Pyruvate flavodoxin oxidoreductase | CoA + Flavodoxin (oxidized) - obsolete + H+ + Pyruvate => Acetyl-CoA + CO2 + Flavodoxin (reduced) - obsolete | cytosol | 1.2.7.-, 1.2.7.1 | (UM146_14135 and UM146_10030) or (UM146_02045 and UM146_10030) | -
OAADC: Oxaloacetate decarboxylase | H+ + Oxaloacetate => CO2 + Pyruvate | cytosol | 4.1.1.3, 1.1.1.38, 1.1.1.40 | UM146_07905 | -